Organism: Pseudomonas aeruginosa PAO1
Source: PAMDB

## Proteins
conserved hypothetical protein (PA0581); Phosphate acyltransferase (plsX, PA2969); Glycerol-3-phosphate acyltransferase (plsB, PA3673); Lipopolysaccharide export system protein lptA (lptA, PA0005); Glycerol-3-phosphate dehydrogenase [NAD(P)+] (gpsA, PA1614)

## Metabolites
NAD+; NADH; H+; NADPH; NADP+; dihydroxyacetone+phosphate; 1-oleoyl-2-lyso-glycerone+phosphate; 1-18:1-2-18:1-phosphatidate; oleoyl-CoA; sn-glycerol+3-phosphate; 1-oleyl-2-lyso-phosphatidate; coenzyme+A

Pathway: superpathway phosphatidate biosynthesis (yeast) (PWY-7411)